Regulation of chondrocyte differentiation enabled by fbln2 Drer
Organism: Danio rerio
Type: Gene Ontology causal activity model
Gene products: fbln2

Activities:
1. activity of fbln2 [mutant phenotype: PMID 38970771]
   is causally upstream of or within regulation of chondrocyte differentiation [mutant phenotype: PMID 38970771]

2. activity of fbln2 [mutant phenotype: PMID 38970771]
   is causally upstream of or within positive regulation of BMP signaling pathway [mutant phenotype: PMID 38970771]